Curated chemical-gene interactions, Comparative Toxicogenomics Database
Organism: Equus caballus

The compound results in decreased activity of protein:
- BCHE (PMID 31194956)

Compound: poncirin (MeSH C119641)
